A human signalling or metabolic network element (an asterisk marks a variant)

## Definition
YopP/J -| (MEK,MKK3/6,MKK4/7)

## Steps
1) YopP/J (yopJ) inhibits (MEK,MKK3/6,MKK4/7) (MAP2K1, MAP2K2, MAP2K3, MAP2K6, MAP2K4, MAP2K7).

## Perturbants
* K08598 (YopP/J)  yopJ; YopJ protease family

## Genes
* MAP2K1; mitogen-activated protein kinase kinase 1 (GeneID 5604)
* MAP2K2; mitogen-activated protein kinase kinase 2 (GeneID 5605)
* MAP2K3; mitogen-activated protein kinase kinase 3 (GeneID 5606)
* MAP2K6; mitogen-activated protein kinase kinase 6 (GeneID 5608)
* MAP2K4; mitogen-activated protein kinase kinase 4 (GeneID 6416)
* MAP2K7; mitogen-activated protein kinase kinase 7 (GeneID 5609)

Name of this network: Yersinia YopP/J to TLR2/4-MAPK signaling pathway
KEGG network element N00862, Homo sapiens
Type: Pathogen

## Network maps
* TLR signaling (nt06517)
* Yersinia (nt06183)

## Pathways
* Yersinia infection (hsa05135)

## Diseases
* Plague (H00297)
* Yersiniosis (H00298)

## References
* Rosadini CV et al. A Single Bacterial Immune Evasion Strategy Dismantles Both MyD88 and TRIF Signaling Pathways Downstream of TLR4. Cell Host Microbe 18:682-93 (2015) doi:10.1016/j.chom.2015.11.006
* Mukherjee S et al. Yersinia YopJ acetylates and inhibits kinase activation by blocking phosphorylation. Science 312:1211-4 (2006) doi:10.1126/science.1126867
* Orth K et al. Inhibition of the mitogen-activated protein kinase kinase superfamily by a Yersinia effector. Science 285:1920-3 (1999) doi:10.1126/science.285.5435.1920
